probable acyl-CoA dehydrogenase (PA1022)

Organism: Pseudomonas aeruginosa PAO1
Location: Cytoplasmic
General function: oxidation-reduction process, metabolic process
Specific function: acyl-CoA dehydrogenase activity, flavin adenine dinucleotide binding, oxidoreductase activity, acting on the CH-CH group of donors

Reactions
a 2,3,4-saturated fatty acyl CoA + an oxidized electron-transfer flavoprotein + H + => a trans-2-enoyl-CoA + a reduced electron-transfer flavoprotein
a 2,3,4-saturated fatty acyl CoA + an oxidized electron-transfer flavoprotein + H+ => a trans-2-enoyl-CoA + a reduced electron-transfer flavoprotein

Gene Ontology
Function: acyl-CoA dehydrogenase activity; flavin adenine dinucleotide binding; oxidoreductase activity, acting on the CH-CH group of donors
Process: oxidation-reduction process; metabolic process